AMP biosynthesis via salvage pathway in Staphylococcus aureus (strain JH9)

Class: Purine metabolism

Sub-pathway: AMP from adenine
Step 1 of 1: Adenine phosphoribosyltransferase, gene apt (SaurJH9_1692), UniProt A5ITF9, EC 2.4.2.7
  AMP + diphosphate = 5-phospho-alpha-D-ribose 1-diphosphate + adenine [RHEA:16609]
  Location: Cytoplasm
  Function: Catalyzes a salvage reaction resulting in the formation of AMP, that is energically less costly than de novo synthesis.
  Evidence for the pathway: by sequence model
